RHEA:46064: (11E)-octadecenoyl-CoA + 2 Fe(II)-[cytochrome b5] + O2 + 2 H(+) = (6Z,11E)-octadecadienoyl-CoA + 2 Fe(III)-[cytochrome b5] + 2 H2O

Participants:
- (11E)-octadecenoyl-CoA [(11E)-octadecenoyl-CoA(4−)]: CHEBI:74296; formula C39H64N7O17P3S, charge -4; SMILES CCCCCC/C=C/CCCCCCCCCC(=O)SCCNC(=O)CCNC(=O)[C@H](O)C(C)(C)COP(=O)([O-])OP(=O)([O-])OC[C@H]1O[C@@H](n2cnc3c(N)ncnc32)[C@H](O)[C@@H]1OP(=O)([O-])[O-]
- O2 [dioxygen]: CHEBI:15379; formula O2, charge 0; SMILES O=O
- 2 x Fe(II)-[cytochrome b5]: GENERIC:10438; reactive part Fe(2+) (CHEBI:29033)
- 2 x H(+) [hydron]: CHEBI:15378; formula H, charge 1; SMILES [H+]
- (6Z,11E)-octadecadienoyl-CoA [(6Z,11E)-octadecadienoyl-CoA(4−)]: CHEBI:85652; formula C39H62N7O17P3S, charge -4; SMILES CCCCCC/C=C/CCC/C=C\CCCCC(=O)SCCNC(=O)CCNC(=O)[C@H](O)C(C)(C)COP(=O)([O-])OP(=O)([O-])OC[C@H]1O[C@@H](n2cnc3c(N)ncnc32)[C@H](O)[C@@H]1OP(=O)([O-])[O-]
- 2 x Fe(III)-[cytochrome b5]: GENERIC:10439; reactive part Fe(3+) (CHEBI:29034)
- 2 x H2O [water]: CHEBI:15377; formula H2O, charge 0; SMILES O
Reaction SMILES (left to right): CCCCCC/C=C/CCCCCCCCCC(=O)SCCNC(=O)CCNC(=O)[C@H](O)C(C)(C)COP(=O)([O-])OP(=O)([O-])OC[C@H]1O[C@@H](N2C=NC3=C2N=CN=C3N)[C@H](O)[C@@H]1OP(=O)([O-])[O-].[Fe+2].[Fe+2].O=O.[H+].[H+]>>CCCCCC/C=C/CCC/C=C\CCCCC(=O)SCCNC(=O)CCNC(=O)[C@H](O)C(C)(C)COP(=O)([O-])OP(=O)([O-])OC[C@H]1O[C@@H](N2C=NC3=C2N=CN=C3N)[C@H](O)[C@@H]1OP(=O)([O-])[O-].[Fe+3].[Fe+3].[H]O[H].[H]O[H]
Status: approved, chemically balanced.

Enzymes curated in Swiss-Prot (7 proteins, 7 organisms):
- Rattus norvegicus (Rat): Fads2, Acyl-CoA 6-desaturase (Q9Z122; physiological direction left-to-right; experimental; PMID:24070791)
- Bos taurus (Bovine): FADS2, Acyl-CoA 6-desaturase (A4FV48; physiological direction left-to-right; by similarity)
- Homo sapiens (Human): FADS2, Acyl-CoA 6-desaturase (O95864; physiological direction left-to-right; by similarity)
- Macaca fascicularis (Crab-eating macaque) (Cynomolgus monkey): FADS2, Acyl-CoA 6-desaturase (Q4R749; physiological direction left-to-right; by similarity)
- Mus musculus (Mouse): Fads2, Acyl-CoA 6-desaturase (Q9Z0R9; physiological direction left-to-right; by similarity)
- Papio anubis (Olive baboon): FADS2, Acyl-CoA 6-desaturase (B8R1K0; physiological direction left-to-right; by similarity)
- Pongo abelii (Sumatran orangutan) (Pongo pygmaeus abelii): FADS2, Acyl-CoA 6-desaturase (Q5REA7; physiological direction left-to-right; by similarity)

Literature: PMID:24070791
